TGIF1
Organism: Homo sapiens
Identifier: Q15583
Protein name: Homeobox protein TGIF1

Regulation collected from pathway and interaction resources:
ITCH (E3 ubiquitin-protein ligase Itchy homolog) activates TGIF1 [SIGNOR; PMID 20064471]
MAPK1 (Mitogen-activated protein kinase 1) acts on TGIF1 [CancerCellMap, HPRD, PhosphoPoint; PMID 11226163]
MAPK3 (Mitogen-activated protein kinase 3) acts on TGIF1 [CancerCellMap, HPRD, PhosphoPoint; PMID 11226163]
Signalling regulators without a cited paper, each activates TGIF1: HAT1, KAT7 [Cui2007, Wang]; HGF [Wang]
Signalling regulators without a cited paper, each acts on TGIF1: TRIM24 [PhosphoPoint]
AR (Androgen receptor) regulates transcription of TGIF1 [HTRIdb; PMID 20610535]
CTNNB1 (Catenin beta-1) induces transcription of TGIF1 [IntAct; PMID 25873176]
FOXP3 (Forkhead box protein P3) regulates transcription of TGIF1 [HTRIdb; PMID 20554955]
HDAC4 (Histone deacetylase 4) induces transcription of TGIF1 [TRRUST; PMID 17610967]
TCF7L2 (Transcription factor 7-like 2) induces transcription of TGIF1 [IntAct, ReMap, DoRothEA confidence B; PMID 25873176]
Transcription factors without a cited paper, each regulates transcription of TGIF1: FOS [HOCOMOCO, KEGG, PAZAR, DoRothEA confidence C]
hsa-miR-21 targets the mRNA of TGIF1 [miRTarBase; PMID 19906824]
hsa-miR-299;hsa-miR-299-5p targets the mRNA of TGIF1 [miRTarBase; PMID 38067260]
Binding partners, no direction known: AR [CancerCellMap, Cui2007, HPRD, Wang; PMID 11682623]; CTBP1 [HINT, HPRD, LMPID, Lit-BM-17, SPIKE, Wang; PMID 10995736, 25910212, 16713569]; CTBP2 [HINT, HPRD, IntAct, SPIKE; PMID 25910212, 16189514, 21516116, 25416956, 16713569]; DVL1 [Cui2007, Wang]; EEF1A1 [HPRD, SPIKE; PMID 16169070]; FOXH1 [NetPath, SPIKE; PMID 10199400]; HDAC1 [CancerCellMap, HPRD, NetPath, Wang; PMID 11226163, 18511908, 10199400, 11682623]; IRF2BP1 [HPRD, NetPath; PMID 18511908]; JUN [CancerCellMap, HPRD, NetPath, Wang; PMID 11371641]; LGALS8 [IntAct, Lit-BM-17, SPIKE; PMID 18511908]; LRIF1 [HPRD, SPIKE; PMID 16169070]; MED31 [HPRD, SPIKE; PMID 16169070]; NCOA2 [Cui2007, Wang]; NFATC1 [KEGG]; NFKB1 [KEGG]; PBX1 [KEGG]; PML [HINT, HPRD, NetPath, SPIKE; PMID 16916642, 18511908]; SIN3A [CancerCellMap, Cui2007, HINT, HPRD, Lit-BM-17, NetPath, Wang; PMID 11416139, 11682623]; STAT6 [KEGG]; TGIF1 [HINT, NetPath; PMID 30060237, 10199400, 11226163, 11371641, 11682623, 18511908]

Intercellular roles and location: intracellular
NetPath pathways: Epidermal growth factor receptor (EGFR); Transforming growth factor beta (TGF-beta) receptor; Tumor necrosis factor (TNF) alpha
SignaLink pathways: TGF